Cell death pathways by Simkania negevensis
Obligate intracellular bacteria and host cell death pathways—the matter of life and death. Manuela Szperlinski, et al. Cell Tissue Res. 2025 Nov 8;402(3). PMC12727909, F3

Modulation of cell death pathways by Simkania negevensis. Through interference with cellular stress, as well as apoptotic pathways, S. negevensis can create a permissive environment for intracellular replication. The possible T3SS effector proteins involved in this process are not yet identified. Nevertheless, Simkania interferes with the apoptotic signaling pathways and the expression of anti-apoptotic genes. Cell death might also be induced by Simkania through an increase in caspase-1 levels and caspase-8 activation, and increased ER stress. Importantly, the modulation of ER stress levels represents a key mechanism for apoptosis inhibition by Simkania
